Organism: Cronobacter sakazakii (strain ATCC BAA-894) (Enterobacter sakazakii)

Sub-pathway: malonyl-CoA from acetyl-CoA
Step 1 of 1: Acetyl-coenzyme A carboxylase carboxyl transferase subunit alpha, gene accA (ESA_03156), UniProt A7MEM7, EC 2.1.3.15
  N(6)-carboxybiotinyl-L-lysyl-[protein] + acetyl-CoA = N(6)-biotinyl-L-lysyl-[protein] + malonyl-CoA [RHEA:54728]
  Location: Cytoplasm
  Evidence for the pathway: by sequence model
Step 1 of 1: Acetyl-coenzyme A carboxylase carboxyl transferase subunit beta, gene accD (ESA_00900), UniProt A7MH52, EC 2.1.3.15
  N(6)-carboxybiotinyl-L-lysyl-[protein] + acetyl-CoA = N(6)-biotinyl-L-lysyl-[protein] + malonyl-CoA [RHEA:54728]
  Cofactors: Zn(2+)
  Location: Cytoplasm
  Function: Component of the acetyl coenzyme A carboxylase (ACC) complex. Biotin carboxylase (BC) catalyzes the carboxylation of biotin on its carrier protein (BCCP) and then the CO(2) group is transferred by the transcarboxylase to acetyl-CoA to form malonyl-CoA.
  Evidence for the pathway: by sequence model

Pathway: malonyl-CoA biosynthesis (lipid metabolism) in Cronobacter sakazakii (strain ATCC BAA-894) (Enterobacter sakazakii).
